Glucocorticoid and PD-1 Cross-Talk: Does the Immune System Become Confused?
Glucocorticoid and PD-1 Cross-Talk: Does the Immune System Become Confused?. Sabrina Adorisio, et al. Cells. 2021 Sep;10(9):2333. PMC8468592, F2

PD-1/PD-L1 inhibitory pathway. APCs present antigens released from tumor cells to T cells, leading to T cell activation and PD-1 expression. PD-1 binds PD1-L1/2 expressed on the surface of both APCs and tumor cells, leading to inhibition of TCR and CD28 signaling. This results in an inhibition of cell proliferation, activation, and differentiation. Th-1 and Th-17 differentiation is inhibited, while Tregs are increased. The upregulation of PTEN participates in the latter.

Candidate Homo sapiens genes, from OCR of the figure and alias matching: APC, PTEN, CDK2, GATA3, CD28
Candidate Mus musculus genes, from OCR of the figure and alias matching: ras, Apc, Pten, Cdk2, Cd28
